A compound

[Properties]
Formula: C21H22O8
Exact mass: 402.1315
Mol weight: 402.39

[Classification]
Phytochemical compounds > Phenylpropanoids > Coumarins > Coumarins

This compound is (3'R,4'R)-3'-Epoxyangeloyloxy-4'-acetoxy-3',4'-dihydroseselin.
KEGG compound C09262

[Cross-references]
CAS: 11350-35-9
PubChem: 11453
ChEBI: 192
KNApSAcK: C00002470
J-GLOBAL: J674.318H
